A proposed model for cellular effects of fenugreek seed extract on glucose homeostasis
The hypoglycaemic activity of fenugreek seed extract is mediated through the stimulation of an insulin signalling pathway. Maleppillil Vavachan Vijayakumar, et al. Br J Pharmacol. 2005 Sep;146(1):41-48. PMC1576255, Figure 5

Candidate Homo sapiens genes, from OCR of the figure and alias matching: AKT3, PRKCZ, PIK3R4, PIK3R5, PIK3R6, PRKCH, PIK3CA, PRKCQ, PRKCG, AKT1, PRKD3, IRS1, AKT2, PRKCB, PRKCI, PIK3R3, PIK3CB, PRKCD, PRKCE, PRKCA, PIK3CD, PIK3CG
